Organism: Homo sapiens

Complexes listed under this subunit:
- [this subunit] x2 [PDB; PDB:1lar, PDB:6tpv, PDB:6tpu]

Subunit: PTPRF